D-alanine biosynthesis in Alteromonas mediterranea (strain DSM 17117 / CIP 110805 / LMG 28347 / Deep ecotype)

Class: Amino-acid biosynthesis

Sub-pathway: D-alanine from L-alanine
Step 1 of 1: Alanine racemase, gene alr (MADE_1002985), UniProt B4S1A6, EC 5.1.1.1
  L-alanine = D-alanine [RHEA:20249]
  Cofactors: pyridoxal 5'-phosphate
  Evidence for the pathway: by sequence model
